EC 5.3.1.32: (4S)-4-hydroxy-5-phosphooxypentane-2,3-dione isomerase

Reaction catalysed:
- (2S)-2-hydroxy-3,4-dioxopentyl phosphate = 3-hydroxy-2,4-dioxopentyl phosphate
Other names: phospho-AI-2 isomerase
Comments:
- The enzyme participates in a degradation pathway of the bacterial quorum-sensing autoinducer molecule AI-2.
Class: Isomerases (EC 5.-.-.-) > Intramolecular oxidoreductases (EC 5.3.-.-) > Interconverting aldoses and ketoses (EC 5.3.1.-)
Rhea reactions: (2S)-2-hydroxy-3,4-dioxopentyl phosphate = 3-hydroxy-2,4-dioxopentyl phosphate (RHEA:44360)

Swiss-Prot proteins (26 in 26 organisms):
- Enterobacter sp. (strain 638): lsrG (A4WEQ9)
- Escherichia coli (strain ATCC 8739 / DSM 1576 / NBRC 3972 / NCIMB 8545 / WDCM 00012 / Crooks): lsrG (B1IRU2)
- Escherichia coli (strain K12 / DH10B): lsrG (B1XEA6)
- Escherichia coli (strain K12): lsrG (P64461)
- Escherichia coli (strain SMS-3-5 / SECEC): lsrG (B1LF97)
- Escherichia coli O157:H7: lsrG (P64462)
- Escherichia coli O9:H4 (strain HS): lsrG (A8A071)
- Klebsiella pneumoniae subsp. pneumoniae (strain ATCC 700721 / MGH 78578): lsrG (A6TEB3)
- Photorhabdus laumondii subsp. laumondii (strain DSM 15139 / CIP 105565 / TT01) (Photorhabdus luminescens subsp. laumondii): lsrG (Q7N2D5)
- Salmonella choleraesuis (strain SC-B67): lsrG (Q57HD8)
- Salmonella paratyphi A (strain ATCC 9150 / SARB42): lsrG (Q5PJE2)
- Salmonella paratyphi B (strain ATCC BAA-1250 / SPB7): lsrG (A9MZG6)
- Salmonella typhi: lsrG (Q8Z2Y0)
- Salmonella typhimurium (strain LT2 / SGSC1412 / ATCC 700720): lsrG (Q8ZKP9)
- Shigella flexneri: lsrG (Q83L16)
- Shigella flexneri serotype 5b (strain 8401): lsrG (Q0T4L3)
- Yersinia enterocolitica serotype O:8 / biotype 1B (strain NCTC 13174 / 8081): lsrG (A1JJ50)
- Yersinia pestis: lsrG (Q7CG46)
- Yersinia pestis (strain Pestoides F): lsrG (A4TQM0)
- Yersinia pestis bv. Antiqua (strain Angola): lsrG (A9R0S7)
- Yersinia pestis bv. Antiqua (strain Antiqua): lsrG (Q1C133)
- Yersinia pestis bv. Antiqua (strain Nepal516): lsrG (Q1CN20)
- Yersinia pseudotuberculosis serotype I (strain IP32953): lsrG (Q66EZ4)
- Yersinia pseudotuberculosis serotype IB (strain PB1/+): lsrG (B2K3F6)
- Yersinia pseudotuberculosis serotype O:1b (strain IP 31758): lsrG (A7FMK2)
- Yersinia pseudotuberculosis serotype O:3 (strain YPIII): lsrG (B1JLQ5)
